Curated chemical-gene interactions, Comparative Toxicogenomics Database (part 2 of 19)
Organism: Rattus norvegicus

- isoquercitrin inhibits the reaction [[the compound Chloride results in increased abundance of the compound] which results in increased expression of ATF4 protein] (PMID 38001299)
- Quercetin inhibits the reaction [the compound results in increased expression of ATF4 mRNA] (PMID 35714484)
- Quercetin inhibits the reaction [the compound results in increased expression of ATF4 protein] (PMID 35714484)
- 4-phenylbutyric acid inhibits the reaction [[the compound Chloride results in increased abundance of the compound] which results in increased expression of ATF6 mRNA] (PMID 38001299)
- 4-phenylbutyric acid inhibits the reaction [[the compound Chloride results in increased abundance of the compound] which results in increased expression of ATF6 protein] (PMID 38001299)
- [the compound Chloride results in increased abundance of the compound] which results in increased expression of ATF6 mRNA (PMID 38001299)
- [the compound Chloride results in increased abundance of the compound] which results in increased expression of ATF6 protein (PMID 38001299)
- Gallic Acid inhibits the reaction [the compound results in increased expression of ATF6 mRNA] (PMID 37886005)
- isoquercitrin inhibits the reaction [[the compound Chloride results in increased abundance of the compound] which results in increased expression of ATF6 mRNA] (PMID 38001299)
- isoquercitrin inhibits the reaction [[the compound Chloride results in increased abundance of the compound] which results in increased expression of ATF6 protein] (PMID 38001299)
- morin inhibits the reaction [the compound results in increased expression of ATF6 mRNA] (PMID 38238535)
- Quercetin inhibits the reaction [the compound results in increased expression of ATF6 mRNA] (PMID 35714484)
- Quercetin inhibits the reaction [the compound results in increased expression of ATF6 protein] (PMID 35714484)
- [the compound Chloride results in increased abundance of the compound] which results in decreased expression of ATG13 mRNA (PMID 39012411)
- ATG5 protein affects the reaction [the compound results in decreased expression of SQSTM1 protein] (PMID 27658547)
- ATG5 protein affects the reaction [the compound results in increased cleavage of PARP1 protein] (PMID 27658547)
- ATG5 protein affects the reaction [the compound results in increased expression of DDIT3 protein] (PMID 27658547)
- the compound inhibits the reaction [MIR155 affects the expression of ATG5 protein] (PMID 34673407)
- Paclitaxel promotes the reaction [the compound results in increased expression of ATG5 protein] (PMID 26582496)
- [the compound Chloride results in increased abundance of the compound] which results in increased expression of ATL1 mRNA (PMID 39012411)
- [the compound Chloride results in increased abundance of the compound] which results in increased expression of ATP11A mRNA (PMID 39012411)
- [the compound Chloride results in increased abundance of the compound] which results in increased expression of ATP1B2 mRNA (PMID 39012411)
- [the compound Chloride results in increased abundance of the compound] which results in increased expression of ATP6V0D2 mRNA (PMID 39012411)
- [the compound Chloride results in increased abundance of the compound] which results in increased expression of ATP6V1C2 mRNA (PMID 39012411)
- [the compound Chloride results in increased abundance of the compound] which results in decreased expression of ATXN7L3B mRNA (PMID 39012411)
- [the compound Chloride results in increased abundance of the compound] which results in decreased expression of B4GALNT1 mRNA (PMID 39012411)
- [the compound Chloride results in increased abundance of the compound] which results in decreased expression of B4GALT5 mRNA (PMID 39012411)
- [the compound Chloride results in increased abundance of the compound] which results in increased expression of B4GALT6 mRNA (PMID 39012411)
- [the compound Chloride results in increased abundance of the compound] which results in increased expression of BAALC mRNA (PMID 39012411)
- [the compound Chloride results in increased abundance of the compound] which results in increased expression of BACE1 protein (PMID 36868496)
- Triiodothyronine inhibits the reaction [[the compound Chloride results in increased abundance of the compound] which results in increased expression of BACE1 protein] (PMID 36868496)
- [the compound Chloride results in increased abundance of the compound] which results in increased expression of BAG3 mRNA (PMID 39012411)
- 4-phenylbutyric acid inhibits the reaction [[the compound Chloride affects the abundance of the compound] which results in increased expression of BAX protein] (PMID 38001299)
- 4-phenylbutyric acid inhibits the reaction [[the compound Chloride results in increased abundance of the compound] which results in increased expression of BAX mRNA] (PMID 38001299)
- Acetylcysteine inhibits the reaction [[the compound Chloride results in increased abundance of the compound] which results in increased expression of BAX protein] (PMID 33031904)
- agomelatine inhibits the reaction [[the compound Chloride results in increased abundance of the compound] which results in increased expression of BAX protein] (PMID 37819390)
- alpha-Tocopherol inhibits the reaction [[cadmium nitrate results in increased abundance of the compound] which results in increased expression of BAX mRNA] (PMID 31620823)
- bergenin inhibits the reaction [the compound results in increased expression of BAX protein] (PMID 37949422)
- brusatol inhibits the reaction [zingerone inhibits the reaction [[the compound Chloride results in increased abundance of the compound] which results in increased expression of BAX mRNA]] (PMID 38595292)
- [the compound Chloride results in increased abundance of the compound] which affects the expression of BAX mRNA (PMID 39119833)
- [the compound Chloride results in increased abundance of the compound] which results in increased expression of BAX mRNA (PMID 38001299, 38595292)
- [the compound Chloride results in increased abundance of the compound] which results in increased expression of BAX protein (PMID 26935153, 33031904, 34558789)
- [cadmium nitrate results in increased abundance of the compound] which results in increased expression of BAX mRNA (PMID 28413886, 31620823)
- carvacrol inhibits the reaction [the compound results in increased expression of BAX protein] (PMID 35316447)
- chrysin inhibits the reaction [the compound results in increased expression of BAX mRNA] (PMID 37224935)
- Curcumin inhibits the reaction [[the compound Chloride results in increased abundance of the compound] which results in increased expression of BAX protein] (PMID 38841432)
- dendropanoxide inhibits the reaction [[the compound Chloride results in increased abundance of the compound] which results in increased expression of BAX protein] (PMID 36718047)
- diallyl disulfide inhibits the reaction [the compound results in increased expression of BAX protein] (PMID 39536426)
- Gallic Acid inhibits the reaction [the compound results in increased expression of BAX mRNA] (PMID 37886005)
- gamma-glutamylcysteine inhibits the reaction [[the compound Chloride results in increased abundance of the compound] which results in increased expression of BAX protein] (PMID 34767868)
- Grape Seed Extract inhibits the reaction [[the compound Chloride results in increased abundance of the compound] which results in increased expression of BAX protein] (PMID 26935153)
- icariin inhibits the reaction [the compound results in increased expression of BAX mRNA] (PMID 39197519)
- isoquercitrin inhibits the reaction [[the compound Chloride results in increased abundance of the compound] which results in increased expression of BAX mRNA] (PMID 38001299)
- isoquercitrin inhibits the reaction [[the compound Chloride results in increased abundance of the compound] which results in increased expression of BAX protein] (PMID 38001299)
- Lithium inhibits the reaction [the compound results in increased expression of BAX protein] (PMID 20455018)
- MIR34A mRNA affects the reaction [[the compound Chloride results in increased abundance of the compound] which results in increased expression of BAX protein] (PMID 34558789)
- morin inhibits the reaction [the compound results in increased expression of BAX mRNA] (PMID 38238535)
- pifithrin inhibits the reaction [[the compound Chloride results in increased abundance of the compound] which results in increased expression of BAX protein] (PMID 33031904)
- pinostrobin inhibits the reaction [the compound results in increased expression of BAX mRNA] (PMID 37342552)
- Quercetin inhibits the reaction [the compound results in increased expression of BAX mRNA] (PMID 35714484)
- Quercetin inhibits the reaction [the compound results in increased expression of BAX protein] (PMID 35714484)
- Silymarin inhibits the reaction [[the compound Chloride results in increased abundance of the compound] which results in increased expression of BAX protein] (PMID 36718047)
- Sitagliptin Phosphate inhibits the reaction [the compound results in increased expression of BAX protein] (PMID 33453244)
- zingerone inhibits the reaction [[the compound Chloride results in increased abundance of the compound] which results in increased expression of BAX mRNA] (PMID 38595292)
- [the compound Chloride results in increased abundance of the compound] which results in decreased expression of BAZ1B mRNA (PMID 39012411)
- [the compound Chloride results in increased abundance of the compound] which results in increased expression of BBC3 protein (PMID 33031904)
- pifithrin inhibits the reaction [[the compound Chloride results in increased abundance of the compound] which results in increased expression of BBC3 protein] (PMID 33031904)
- [the compound Chloride results in increased abundance of the compound] which results in decreased expression of BBIP1 mRNA (PMID 39012411)
- [the compound Chloride results in increased abundance of the compound] which results in increased expression of BBOX1 mRNA (PMID 39012411)
- [the compound Chloride results in increased abundance of the compound] which results in increased expression of BCAR3 mRNA (PMID 39012411)
- [the compound Chloride results in increased abundance of the compound] which results in increased expression of BCAS3 mRNA (PMID 39012411)
- 2-(4-morpholinyl)-8-phenyl-4H-1-benzopyran-4-one inhibits the reaction [the compound results in decreased expression of BCL2 protein] (PMID 25955216)
- 4-phenylbutyric acid inhibits the reaction [[the compound Chloride results in increased abundance of the compound] which results in decreased expression of BCL2 mRNA] (PMID 38001299)
- 4-phenylbutyric acid inhibits the reaction [[the compound Chloride results in increased abundance of the compound] which results in decreased expression of BCL2 protein] (PMID 38001299)
- agomelatine inhibits the reaction [[the compound Chloride results in increased abundance of the compound] which results in decreased expression of BCL2 protein] (PMID 37819390)
- [alpha-Tocopherol co-treated with [cadmium nitrate results in increased abundance of the compound]] results in increased expression of BCL2 mRNA (PMID 31620823)
- BCL2 results in decreased susceptibility to the compound (PMID 12189181)
- bergenin inhibits the reaction [the compound results in decreased expression of BCL2 protein] (PMID 37949422)
- brusatol inhibits the reaction [zingerone inhibits the reaction [[the compound Chloride results in increased abundance of the compound] which results in decreased expression of BCL2 mRNA]] (PMID 38595292)
- [the compound Chloride results in increased abundance of the compound] which affects the expression of BCL2 mRNA (PMID 33652105, 39119833)
- [the compound Chloride results in increased abundance of the compound] which affects the expression of BCL2 protein (PMID 33652105)
- [the compound Chloride results in increased abundance of the compound] which results in decreased expression of BCL2 mRNA (PMID 38001299, 38595292)
- [the compound Chloride results in increased abundance of the compound] which results in decreased expression of BCL2 protein (PMID 33031904, 34558789, 34767868)
- [cadmium nitrate results in increased abundance of the compound] which results in decreased expression of BCL2 mRNA (PMID 28413886)
- chrysin inhibits the reaction [the compound results in decreased expression of BCL2 mRNA] (PMID 37224935)
- Curcumin inhibits the reaction [[the compound Chloride results in increased abundance of the compound] which results in decreased expression of BCL2 protein] (PMID 38841432)
- dendropanoxide inhibits the reaction [[the compound Chloride results in increased abundance of the compound] which results in decreased expression of BCL2 protein] (PMID 36718047)
- diallyl disulfide inhibits the reaction [the compound results in decreased expression of BCL2 protein] (PMID 39536426)
- Gallic Acid inhibits the reaction [the compound results in decreased expression of BCL2 mRNA] (PMID 37886005)
- gamma-glutamylcysteine inhibits the reaction [[the compound Chloride results in increased abundance of the compound] which results in decreased expression of BCL2 protein] (PMID 34767868)
- isoquercitrin inhibits the reaction [[the compound Chloride results in increased abundance of the compound] which results in decreased expression of BCL2 mRNA] (PMID 38001299)
- isoquercitrin inhibits the reaction [[the compound Chloride results in increased abundance of the compound] which results in decreased expression of BCL2 protein] (PMID 38001299)
- [Lead co-treated with Manganese co-treated with the compound co-treated with Arsenic] results in decreased expression of BCL2 mRNA (PMID 32246071)
- Lithium inhibits the reaction [the compound results in decreased expression of BCL2 protein] (PMID 20455018)
- MIR34A mRNA affects the reaction [[the compound Chloride results in increased abundance of the compound] which results in decreased expression of BCL2 protein] (PMID 34558789)
- morin inhibits the reaction [the compound results in decreased expression of BCL2 mRNA] (PMID 38238535)
- Nebivolol inhibits the reaction [the compound results in decreased expression of BCL2 mRNA] (PMID 29408764)
- pifithrin inhibits the reaction [[the compound Chloride results in increased abundance of the compound] which results in decreased expression of BCL2 protein] (PMID 33031904)
- pinostrobin inhibits the reaction [the compound results in decreased expression of BCL2 mRNA] (PMID 37342552)
- Quercetin inhibits the reaction [the compound results in decreased expression of BCL2 mRNA] (PMID 35714484)
- Quercetin inhibits the reaction [the compound results in decreased expression of BCL2 protein] (PMID 35714484)
- Silymarin inhibits the reaction [[the compound Chloride results in increased abundance of the compound] which results in decreased expression of BCL2 protein] (PMID 36718047)
- Sitagliptin Phosphate inhibits the reaction [the compound results in decreased expression of BCL2 protein] (PMID 33453244)
- [Streptozocin co-treated with the compound] results in decreased expression of BCL2 mRNA (PMID 32246071)
- [Streptozocin co-treated with Lead co-treated with Manganese co-treated with the compound co-treated with Arsenic] results in decreased expression of BCL2 mRNA (PMID 32246071)
- zingerone inhibits the reaction [[the compound Chloride results in increased abundance of the compound] which results in decreased expression of BCL2 mRNA] (PMID 38595292)
- [the compound Chloride results in increased abundance of the compound] which results in increased expression of BCL2A1 mRNA (PMID 39012411)
- carvacrol inhibits the reaction [the compound results in increased expression of BCL3 protein] (PMID 35316447)
- [the compound Chloride results in increased abundance of the compound] which results in decreased expression of BDNF mRNA (PMID 39012411)
- 2-(4-morpholinyl)-8-phenyl-4H-1-benzopyran-4-one inhibits the reaction [the compound results in increased expression of BECN1 protein] (PMID 25955216)
- 3-methyladenine inhibits the reaction [[Paclitaxel co-treated with the compound] results in increased expression of BECN1 protein] (PMID 26582496)
- [the compound Chloride results in increased abundance of the compound] which results in increased expression of BECN1 protein (PMID 27872163, 30933759)
- the compound inhibits the reaction [MIR155 affects the expression of BECN1 protein] (PMID 34673407)
- chrysin inhibits the reaction [the compound results in increased expression of BECN1 mRNA] (PMID 37224935)
- [Paclitaxel co-treated with the compound] results in increased expression of BECN1 protein (PMID 26582496)
- Paclitaxel inhibits the reaction [Paclitaxel promotes the reaction [the compound results in increased expression of BECN1 mRNA]] (PMID 26582496)
- Paclitaxel promotes the reaction [the compound results in increased expression of BECN1 mRNA] (PMID 26582496)
- Sitagliptin Phosphate inhibits the reaction [the compound results in decreased expression of BECN1 protein] (PMID 33453244)
- [the compound Chloride results in increased abundance of the compound] which results in decreased expression of BEND5 mRNA (PMID 39012411)
- [the compound Chloride results in increased abundance of the compound] which results in increased expression of BEX1 mRNA (PMID 39012411)
- [the compound Chloride results in increased abundance of the compound] which results in increased expression of BEX4 mRNA (PMID 39012411)
- benzyloxycarbonyl-isoleucyl-glutamyl-threonyl-aspartic acid fluoromethyl ketone inhibits the reaction [the compound results in increased cleavage of BID protein] (PMID 29891925)
- the compound inhibits the reaction [TNF protein results in increased cleavage of BID protein] (PMID 16263807)
- [the compound Chloride results in increased abundance of the compound] which results in increased expression of BLNK mRNA (PMID 39012411)
- [the compound Chloride results in increased abundance of the compound] which results in decreased expression of BMI1 mRNA (PMID 39012411)
- [the compound Chloride results in increased abundance of the compound] which results in increased expression of BMP2K mRNA (PMID 39012411)
- [Vitamin D co-treated with Magnesium] inhibits the reaction [the compound results in decreased expression of BMP4 protein] (PMID 38759447)
- [the compound Chloride results in increased abundance of the compound] which results in decreased expression of BMT2 mRNA (PMID 39012411)
- [the compound Chloride results in increased abundance of the compound] which results in decreased expression of BRCA2 mRNA (PMID 39012411)
- [the compound Chloride results in increased abundance of the compound] which results in decreased expression of BRD3 mRNA (PMID 39012411)
- BRD4 protein affects the reaction [the compound promotes the reaction [RELA protein modified form binds to BRD4 protein]] (PMID 34392152)
- the compound promotes the reaction [RELA protein modified form binds to BRD4 protein] (PMID 34392152)
- (+)-JQ1 compound inhibits the reaction [the compound promotes the reaction [RELA protein modified form binds to BRD4 protein]] (PMID 34392152)
- [the compound Chloride results in increased abundance of the compound] which results in increased expression of BTNL7 mRNA (PMID 39012411)
- [the compound Chloride results in increased abundance of the compound] which results in increased expression of BTNL8 mRNA (PMID 39012411)
- [the compound Chloride results in increased abundance of the compound] which results in increased expression of C1QL2 mRNA (PMID 39012411)
- [the compound Chloride results in increased abundance of the compound] which results in increased expression of C1QTNF4 mRNA (PMID 39012411)
- [the compound Chloride results in increased abundance of the compound] which results in increased expression of C5AR1 mRNA (PMID 39012411)
- [the compound Chloride results in increased abundance of the compound] which results in decreased expression of CABIN1 mRNA (PMID 39012411)
- [the compound Chloride results in increased abundance of the compound] which results in decreased expression of CABLES1 mRNA (PMID 39012411)
- [the compound Chloride results in increased abundance of the compound] which results in increased expression of CACNA1D mRNA (PMID 39012411)
- [the compound Chloride results in increased abundance of the compound] which results in increased expression of CACNA1G mRNA (PMID 37244046)
- [the compound Chloride results in increased abundance of the compound] which results in increased expression of CACNA1G protein (PMID 37244046)
- Calcium Carbonate inhibits the reaction [[the compound Chloride results in increased abundance of the compound] which results in increased expression of CACNA1G mRNA] (PMID 37244046)
- Calcium Carbonate inhibits the reaction [[the compound Chloride results in increased abundance of the compound] which results in increased expression of CACNA1G protein] (PMID 37244046)
- Calcium Carbonate promotes the reaction [Cholecalciferol inhibits the reaction [[the compound Chloride results in increased abundance of the compound] which results in increased expression of CACNA1G mRNA]] (PMID 37244046)
- Calcium Carbonate promotes the reaction [Cholecalciferol inhibits the reaction [[the compound Chloride results in increased abundance of the compound] which results in increased expression of CACNA1G protein]] (PMID 37244046)
- Cholecalciferol inhibits the reaction [[the compound Chloride results in increased abundance of the compound] which results in increased expression of CACNA1G mRNA] (PMID 37244046)
- Cholecalciferol inhibits the reaction [[the compound Chloride results in increased abundance of the compound] which results in increased expression of CACNA1G protein] (PMID 37244046)
- [the compound Chloride results in increased abundance of the compound] which results in decreased expression of CACNA1S mRNA (PMID 37244046)
- [the compound Chloride results in increased abundance of the compound] which results in decreased expression of CACNA1S protein (PMID 37244046)
- Calcium Carbonate promotes the reaction [Cholecalciferol inhibits the reaction [[the compound Chloride results in increased abundance of the compound] which results in decreased expression of CACNA1S mRNA]] (PMID 37244046)
- Calcium Carbonate promotes the reaction [Cholecalciferol inhibits the reaction [[the compound Chloride results in increased abundance of the compound] which results in decreased expression of CACNA1S protein]] (PMID 37244046)
- Cholecalciferol inhibits the reaction [[the compound Chloride results in increased abundance of the compound] which results in decreased expression of CACNA1S mRNA] (PMID 37244046)
- Cholecalciferol inhibits the reaction [[the compound Chloride results in increased abundance of the compound] which results in decreased expression of CACNA1S protein] (PMID 37244046)
- [the compound Chloride results in increased abundance of the compound] which results in increased expression of CACNA2D1 mRNA (PMID 39012411)
- [the compound Chloride results in increased abundance of the compound] which results in increased expression of CACNG2 mRNA (PMID 39012411)
- [the compound Chloride results in increased abundance of the compound] which results in increased expression of CACYBP mRNA (PMID 39012411)
- [the compound Chloride results in increased abundance of the compound] which results in increased expression of CALM1 mRNA (PMID 37244046)
- [the compound Chloride results in increased abundance of the compound] which results in increased expression of CALM1 protein (PMID 37244046)
- Calcium Carbonate promotes the reaction [Cholecalciferol inhibits the reaction [[the compound Chloride results in increased abundance of the compound] which results in increased expression of CALM1 mRNA]] (PMID 37244046)
- Calcium Carbonate promotes the reaction [Cholecalciferol inhibits the reaction [[the compound Chloride results in increased abundance of the compound] which results in increased expression of CALM1 protein]] (PMID 37244046)
- Cholecalciferol inhibits the reaction [[the compound Chloride results in increased abundance of the compound] which results in increased expression of CALM1 mRNA] (PMID 37244046)
- Cholecalciferol inhibits the reaction [[the compound Chloride results in increased abundance of the compound] which results in increased expression of CALM1 protein] (PMID 37244046)
- Thioctic Acid inhibits the reaction [the compound results in decreased expression of CALM1 mRNA] (PMID 26165643)
- [the compound Chloride results in increased abundance of the compound] which results in decreased expression of CALR mRNA (PMID 39012411)
- 1,2-bis(2-aminophenoxy)ethane N,N,N',N'-tetraacetic acid acetoxymethyl ester inhibits the reaction [the compound results in increased phosphorylation of and results in increased activity of CAMK2A protein] (PMID 21933187)
- [the compound Chloride results in increased abundance of the compound] which results in increased expression of CAMK2A mRNA (PMID 37244046)
- [the compound Chloride results in increased abundance of the compound] which results in increased expression of CAMK2A protein (PMID 37244046)
- Calcium Carbonate promotes the reaction [Cholecalciferol inhibits the reaction [[the compound Chloride results in increased abundance of the compound] which results in increased expression of CAMK2A mRNA]] (PMID 37244046)
- Calcium Carbonate promotes the reaction [Cholecalciferol inhibits the reaction [[the compound Chloride results in increased abundance of the compound] which results in increased expression of CAMK2A protein]] (PMID 37244046)
- Cholecalciferol inhibits the reaction [[the compound Chloride results in increased abundance of the compound] which results in increased expression of CAMK2A mRNA] (PMID 37244046)
- Cholecalciferol inhibits the reaction [[the compound Chloride results in increased abundance of the compound] which results in increased expression of CAMK2A protein] (PMID 37244046)
- KN 93 inhibits the reaction [the compound affects the localization of CAMK2D protein] (PMID 22553113)
- [the compound Chloride results in increased abundance of the compound] which results in increased expression of CAND1 mRNA (PMID 39012411)
- [Acetylcysteine co-treated with the compound] results in increased expression of CASP1 mRNA (PMID 34711021)
- [the compound Chloride results in increased abundance of the compound] which results in increased expression of and results in increased activity of CASP1 protein (PMID 35384154)
- [the compound Chloride results in increased abundance of the compound] which results in increased expression of CASP1 mRNA (PMID 34510229)
- [the compound Chloride results in increased abundance of the compound] which results in increased expression of CASP1 protein (PMID 34510229)
- the compound promotes the reaction [Palmitic Acid results in increased cleavage of CASP1 protein] (PMID 39142430)
- galangin inhibits the reaction [[the compound Chloride results in increased abundance of the compound] which results in increased expression of and results in increased activity of CASP1 protein] (PMID 35384154)
- icariin inhibits the reaction [the compound results in increased expression of CASP1 mRNA] (PMID 39197519)
- 4-phenylbutyric acid inhibits the reaction [[the compound Chloride results in increased abundance of the compound] which results in increased expression of CASP12 mRNA] (PMID 38001299)
- 4-phenylbutyric acid inhibits the reaction [[the compound Chloride results in increased abundance of the compound] which results in increased expression of CASP12 protein] (PMID 38001299)
- [the compound Chloride results in increased abundance of the compound] which results in increased expression of CASP12 mRNA (PMID 38001299)
- [the compound Chloride results in increased abundance of the compound] which results in increased expression of CASP12 protein (PMID 38001299)
- isoquercitrin inhibits the reaction [[the compound Chloride results in increased abundance of the compound] which results in increased expression of CASP12 mRNA] (PMID 38001299)
- isoquercitrin inhibits the reaction [[the compound Chloride results in increased abundance of the compound] which results in increased expression of CASP12 protein] (PMID 38001299)
- morin inhibits the reaction [the compound results in increased expression of CASP12 mRNA] (PMID 38238535)
- Quercetin inhibits the reaction [the compound results in increased expression of CASP12 mRNA] (PMID 35714484)
- Quercetin inhibits the reaction [the compound results in increased expression of CASP12 protein] (PMID 35714484)
- 4-phenylbutyric acid inhibits the reaction [[the compound Chloride results in increased abundance of the compound] which results in increased expression of CASP3 mRNA] (PMID 38001299)
- 4-phenylbutyric acid inhibits the reaction [[the compound Chloride results in increased abundance of the compound] which results in increased expression of CASP3 protein] (PMID 38001299)
- Acetylcysteine inhibits the reaction [[the compound Chloride results in increased abundance of the compound] which results in increased cleavage of CASP3 protein] (PMID 33031904)
- Acetylcysteine inhibits the reaction [the compound results in increased expression of CASP3 mRNA] (PMID 34816377)
- agomelatine inhibits the reaction [[the compound Chloride results in increased abundance of the compound] which results in increased expression of CASP3 protein] (PMID 37819390)

Compound: Cadmium (MeSH D002104)
